Evasion strategies of MM mediated by the microbiota
Different evasion strategies in multiple myeloma. Chaofan Wang, et al. Front Immunol. 2024;15(NA). PMC10920326, F5

Evasion strategies of MM mediated by the microbiota. Mechanically, the microbiota facilitates the release of short-chain fatty acids (SCFA), which subsequently stimulates the production of interleukin-6 (IL-6) and interleukin-10 (IL-10). This activation further triggers the nuclear factor kappa B (NK-κB) signaling pathway activation and induces Foxp3 expression as well as differentiation of Th17 cells, thereby establishing a tumor microenvironment. Meanwhile, as NH4+ scavengers, microbiota can utilize NH4+ to generate L-glutamine that promotes the growth of multiple myeloma. Simultaneously, gut-resident Th17 cells migrate to the bone marrow and secrete cytokines such as IL-17 and IL-6, leading to bone destruction and accelerating disease progression of multiple myeloma. Moreover, gut microbiota can modify drug-metabolizing enzymes, which in turn affects treatment responses by promoting the development of drug resistance in multiple myeloma. Created with Biorender.com
